Pathway: chlorophyll biosynthesis (light-independent)
Organism: Prochlorococcus marinus (strain AS9601)

Class: Porphyrin-containing compound metabolism

Member: Magnesium-protoporphyrin IX monomethyl ester [oxidative] cyclase, gene acsF (A9601_10251), UniProt A2BR98, EC 1.14.13.81
  Mg-protoporphyrin IX 13-monomethyl ester + 3 NADPH + 3 O2 + 2 H(+) = 3,8-divinyl protochlorophyllide a + 3 NADP(+) + 5 H2O [RHEA:33235]
  Cofactors: Fe cation
  Evidence for the pathway: by sequence model
Member: Light-independent protochlorophyllide reductase subunit B, gene chlB (A9601_06001), UniProt A2BQ25, EC 1.3.7.7
  chlorophyllide a + oxidized 2[4Fe-4S]-[ferredoxin] + 2 ADP + 2 phosphate = protochlorophyllide a + reduced 2[4Fe-4S]-[ferredoxin] + 2 ATP + 2 H2O [RHEA:28202]
  Cofactors: [4Fe-4S] cluster
  Function: Component of the dark-operative protochlorophyllide reductase (DPOR) that uses Mg-ATP and reduced ferredoxin to reduce ring D of protochlorophyllide (Pchlide) to form chlorophyllide a (Chlide). This reaction is light-independent. The NB-protein (ChlN-ChlB) is the catalytic component of the complex.
  Evidence for the pathway: by sequence model
Member: Light-independent protochlorophyllide reductase iron-sulfur ATP-binding protein, gene chlL (A9601_05991), UniProt A2BQ24, EC 1.3.7.7
  chlorophyllide a + oxidized 2[4Fe-4S]-[ferredoxin] + 2 ADP + 2 phosphate = protochlorophyllide a + reduced 2[4Fe-4S]-[ferredoxin] + 2 ATP + 2 H2O [RHEA:28202]
  Cofactors: [4Fe-4S] cluster
  Function: Component of the dark-operative protochlorophyllide reductase (DPOR) that uses Mg-ATP and reduced ferredoxin to reduce ring D of protochlorophyllide (Pchlide) to form chlorophyllide a (Chlide). This reaction is light-independent. The L component serves as a unique electron donor to the NB-component of the complex, and binds Mg-ATP.
  Evidence for the pathway: by sequence model
Member: Light-independent protochlorophyllide reductase subunit N, gene chlN (A9601_06011), UniProt A2BQ26, EC 1.3.7.7
  chlorophyllide a + oxidized 2[4Fe-4S]-[ferredoxin] + 2 ADP + 2 phosphate = protochlorophyllide a + reduced 2[4Fe-4S]-[ferredoxin] + 2 ATP + 2 H2O [RHEA:28202]
  Cofactors: [4Fe-4S] cluster
  Function: Component of the dark-operative protochlorophyllide reductase (DPOR) that uses Mg-ATP and reduced ferredoxin to reduce ring D of protochlorophyllide (Pchlide) to form chlorophyllide a (Chlide). This reaction is light-independent. The NB-protein (ChlN-ChlB) is the catalytic component of the complex.
  Evidence for the pathway: by sequence model
